Organism: Prochlorococcus marinus (strain MIT 9211)

Member: Magnesium-protoporphyrin IX monomethyl ester [oxidative] cyclase, gene acsF (P9211_09191), UniProt A9BAI8, EC 1.14.13.81
  Mg-protoporphyrin IX 13-monomethyl ester + 3 NADPH + 3 O2 + 2 H(+) = 3,8-divinyl protochlorophyllide a + 3 NADP(+) + 5 H2O [RHEA:33235]
  Cofactors: Fe cation
  Evidence for the pathway: by sequence model
Member: Light-independent protochlorophyllide reductase subunit B, gene chlB (P9211_05461), UniProt A9BEG7, EC 1.3.7.7
  chlorophyllide a + oxidized 2[4Fe-4S]-[ferredoxin] + 2 ADP + 2 phosphate = protochlorophyllide a + reduced 2[4Fe-4S]-[ferredoxin] + 2 ATP + 2 H2O [RHEA:28202]
  Cofactors: [4Fe-4S] cluster
  Evidence for the pathway: by sequence model
Member: Light-independent protochlorophyllide reductase iron-sulfur ATP-binding protein, gene chlL (P9211_05451), UniProt A9BEG6, EC 1.3.7.7
  chlorophyllide a + oxidized 2[4Fe-4S]-[ferredoxin] + 2 ADP + 2 phosphate = protochlorophyllide a + reduced 2[4Fe-4S]-[ferredoxin] + 2 ATP + 2 H2O [RHEA:28202]
  Cofactors: [4Fe-4S] cluster
  Function: Component of the dark-operative protochlorophyllide reductase (DPOR) that uses Mg-ATP and reduced ferredoxin to reduce ring D of protochlorophyllide (Pchlide) to form chlorophyllide a (Chlide). This reaction is light-independent. The L component serves as a unique electron donor to the NB-component of the complex, and binds Mg-ATP.
  Evidence for the pathway: by sequence model
Member: Light-independent protochlorophyllide reductase subunit N, gene chlN (P9211_05471), UniProt A9BEG8, EC 1.3.7.7
  chlorophyllide a + oxidized 2[4Fe-4S]-[ferredoxin] + 2 ADP + 2 phosphate = protochlorophyllide a + reduced 2[4Fe-4S]-[ferredoxin] + 2 ATP + 2 H2O [RHEA:28202]
  Cofactors: [4Fe-4S] cluster
  Evidence for the pathway: by sequence model

Pathway: chlorophyll biosynthesis (light-independent) (porphyrin-containing compound metabolism) in Prochlorococcus marinus (strain MIT 9211).
